Organisms with evidence: Streptomyces coelicolor A3(2)
Source: MetaCyc

Reaction steps:
1. 8 malonyl-CoA + an [acp] domain within a polyketide synthase + 8 H+ => a 3,5,7,9,11,13,15-hepta-oxo-hexadecanoyl-[PKS-acp] + 8 CO2 + 8 coenzyme A (EC 2.3.1.-)
   enzyme: 3,5,7,9,11,13,15-hepta-oxo-hexadecanoyl-[PKS-acp] synthase [Streptomyces coelicolor], encoded by actI-1, actI-2
2. a 3,5,7,9,11,13,15-hepta-oxo-hexadecanoyl-[PKS-acp] + NADPH => chrysophanol anthrone + an [acp] domain within a polyketide synthase + NADP+ + H2O
   no enzyme is linked to this step in the database
3. chrysophanol anthrone + H+ => chrysophanol anthrone + CO2
   no enzyme is linked to this step in the database
4. chrysophanol anthrone + oxygen + a reduced [NADPH-hemoprotein reductase] => 1,8-dihydroxy-3-(hydroxymethyl)-10H-anthracen-9-one + H2O + an oxidized [NADPH-hemoprotein reductase] (EC 1.14.14)
   no enzyme is linked to this step in the database
5. chrysophanol anthrone => barbaloin
   no enzyme is linked to this step in the database

Genes (2): actI-1, actI-2

The pathway described above is: aloin biosynthesis

Identifier: PWY-6312
Synonyms: octoketide biosynthesis; barbaloin biosynthesis
Pathway class: Polyketide Biosynthesis
Expected taxonomic range: Magnoliopsida
Expected taxonomic range: Aloe
